MNXR142747: Sink needed to allow aminoacetaldehyde to leave system

Reaction: aminoacetaldehyde [side 1] = aminoacetaldehyde [side 2]
Mass and charge balanced. Transport between compartments.
Compounds:
- aminoacetaldehyde (MNXM2212; chebi:58213), C2H6NO, charge 1, SMILES [NH3+]CC=O

The same reaction in each source database:
- BiGG DM_aacald_c (Sink needed to allow aminoacetaldehyde to leave system): Aminoacetaldehyde [model boundary] = Aminoacetaldehyde [cytosol]
